pirenperone
organism not stated, Comparative Toxicogenomics Database, MeSH C034177

Interactions in context:
- pirenperone binds to and results in decreased activity of HTR2A protein (PMID 10764922, 9085399)
